L-leucine biosynthesis in Salmonella paratyphi A (strain ATCC 9150 / SARB42)

Class: Amino-acid biosynthesis

Sub-pathway: L-leucine from 3-methyl-2-oxobutanoate
Step 1 of 4: 2-isopropylmalate synthase, gene leuA (SPA0115), UniProt Q5PDG1, EC 2.3.3.13
  3-methyl-2-oxobutanoate + acetyl-CoA + H2O = (2S)-2-isopropylmalate + CoA + H(+) [RHEA:21524]
  Cofactors: Mn(2+)
  Location: Cytoplasm
  Function: Catalyzes the condensation of the acetyl group of acetyl-CoA with 3-methyl-2-oxobutanoate (2-ketoisovalerate) to form 3-carboxy-3-hydroxy-4-methylpentanoate (2-isopropylmalate).
  Evidence for the pathway: by sequence model
Step 2 of 4: 3-isopropylmalate dehydratase large subunit, gene leuC (SPA0113), UniProt Q5PDG3, EC 4.2.1.33
  (2R,3S)-3-isopropylmalate = (2S)-2-isopropylmalate [RHEA:32287]
  Cofactors: [4Fe-4S] cluster
  Function: Catalyzes the isomerization between 2-isopropylmalate and 3-isopropylmalate, via the formation of 2-isopropylmaleate.
  Evidence for the pathway: by sequence model
Step 2 of 4: 3-isopropylmalate dehydratase small subunit, gene leuD (SPA0112), UniProt Q5PDG4, EC 4.2.1.33
  (2R,3S)-3-isopropylmalate = (2S)-2-isopropylmalate [RHEA:32287]
  Evidence for the pathway: by sequence model
Step 3 of 4: 3-isopropylmalate dehydrogenase, gene leuB (SPA0114), UniProt Q5PDG2, EC 1.1.1.85
  (2R,3S)-3-isopropylmalate + NAD(+) = 4-methyl-2-oxopentanoate + CO2 + NADH [RHEA:32271]
  Cofactors: Mg(2+), Mn(2+)
  Location: Cytoplasm
  Function: Catalyzes the oxidation of 3-carboxy-2-hydroxy-4-methylpentanoate (3-isopropylmalate) to 3-carboxy-4-methyl-2-oxopentanoate. The product decarboxylates to 4-methyl-2 oxopentanoate.
  Evidence for the pathway: by sequence model
